DNA topoisomerase (ATP-hydrolysing)
EC 5.6.2.2
Class: Isomerases > Isomerases altering macromolecular conformation > Enzymes altering nucleic acid conformation
Systematic name: DNA topoisomerase (ATP-hydrolysing)
Also called: type II DNA topoisomerase; DNA-gyrase; deoxyribonucleate topoisomerase; deoxyribonucleic topoisomerase; topoisomerase; DNA topoisomerase II

Reaction:
* ATP-dependent breakage, passage and rejoining of double-stranded DNA

Comment:
* The enzyme can introduce negative superhelical turns into double-stranded circular DNA. One unit has nicking-closing activity, and another catalyses super-twisting and hydrolysis of ATP (cf. EC 5.6.2.1 DNA topoisomerase).

Orthologs:
* topoisomerase IV subunit B (parE, K02622): E. coli parE
* Escherichia phage DNA topoisomerase small subunit (gp60, K26042)
* DNA gyrase subunit A (gyrA, K02469): Arabidopsis GYRA; E. coli gyrA
* reverse gyrase (topG, rgy, K03170)
* Straboviridae DNA topoisomerase medium subunit (gp52, K26045)
* Straboviridae DNA topoisomerase large subunit (gp39, K26040)
* DNA topoisomerase VI subunit B (top6B, K03167): Arabidopsis TOP6B
* DNA topoisomerase VI subunit A (top6A, K03166)
* topoisomerase IV subunit A (parC, K02621): E. coli parC
* DNA topoisomerase II (TOP2, K03164): human TOP2A, TOP2B; budding yeast TOP2; Arabidopsis TOPII
* Asfivirus DNA topoisomerase II (P1192R, K26426)
* DNA gyrase subunit B (gyrB, K02470): Arabidopsis GYRB1, GYRB3, GYRB2; E. coli gyrB

History:
* EC 5.6.2.2 created 1984 as 5.99.1.3, transferred 2019 to EC 5.6.2.2

References:
* Gellert M. DNA topoisomerases. Annu Rev Biochem 50:879-910 (1981) PMID:6267993
